methyl carbamate
Danio rerio, Comparative Toxicogenomics Database, MeSH C036868

Interactions in context:
- methyl carbamate promotes the reaction [[K-12 lipopolysaccharide co-treated with Cuprizone] results in increased expression of NOS2A mRNA] (PMID 30661753)
